Organism: Homo sapiens
Cofactors: Pyridoxal 5'-phosphate
EC: 2.4.1.1

Function
Phosphorylase is an important allosteric enzyme in carbohydrate metabolism. Enzymes from different sources differ in their regulatory mechanisms and in their natural substrates. However, all known phosphorylases share catalytic and structural properties.

Reactions catalysed
Glycogen + Phosphate => Amylose + Glucose 1-phosphate

Enzyme or complex: Glycogen phosphorylase, liver form (PYGL, UniProt P06737)